Il1rl1: innate immunity interactions
Curated in InnateDB. Organism: Mus musculus.

- Gfi1 interacts with Il1rl1 (physical association; Il1rl1 dna). chromatin immunoprecipitation assay, natural helper lymphocyte, PMID 24141388
- Il1rap interacts with Il1rl1 (physical association). anti tag coimmunoprecipitation, PMID 18003919; coimmunoprecipitation, mast cell, mastocytoma cell line, PMID 18450470
- Il33 interacts with Il1rl1 (physical association). affinity chromatography technology, PMID 17623648; pull down, PMID 18450470; surface plasmon resonance, PMID 18450470